# cicytr cytokine type 1
Organism: Homo sapiens
Source: HPMR, functional category of intercellular communication
Parent category: receptor

Members (4):
1. CNTFR, CRLF1, IL11RA, IL6R